MNXR174005: S-adenosyl-L-methionine:[cytochrome c]-methionine S-methyltransferase

Reaction: S-adenosyl-L-homocysteine + H(+) + S-methyl-L-methionine residue = S-adenosyl-L-methionine + Cytochrome-c-L-methionine
Mass and charge balanced.
EC numbers: 2.1.1.123 ([cytochrome c]-methionine S-methyltransferase)

The same reaction in each source database:
- ModelSEED rxn17406 (S-adenosyl-L-methionine:[cytochrome c]-methionine S-methyltransferase; 2.1.1.123-RXN.c; [cytochrome-c]-methionine S-methyltransferase): S-Adenosyl-L-methionine + Cytochrome-c-L-methionine = S-Adenosyl-homocysteine + Cytochrome-c-S-methyl-methionine
